MNXR187461: reaction in the MetaNetX namespace

Reaction: beta-D-mannose + Man8(GlcNAc)2-[protein] (isomer 8A1,2,3B1,2) = an N(4)-[alpha-D-Man-(1->2)-alpha-D-Man-(1->2)-alpha-D-Man-(1->3)-[alpha-D-Man-(1->2)-alpha-D-Man-(1->3)-[alpha-D-Man-(1->2)-alpha-D-Man-(1->6)]-alpha-D-Man-(1->6)]-beta-D-Man-(1->4)-beta-D-GlcNAc-(1->4)-beta-D-GlcNAc]-L-Asn residue + H2O
Mass and charge balanced.
Compounds:
- beta-D-mannose (MNXM731842; chebi:28563), C6H12O6, charge 0, SMILES OC[C@H]1O[C@@H](O)[C@@H](O)[C@@H](O)[C@@H]1O
- Man8(GlcNAc)2-[protein] (isomer 8A1,2,3B1,2) (MNXM743934; metacycM:Man8-GlcNAc2-protein-A123B12), C68H112N4O52*2, charge 0, SMILES [*]N[C@@H](CC(=O)N[C@@H]1O[C@H](CO)[C@@H](O[C@@H]2O[C@H](CO)[C@@H](O[C@@H]3O[C@H](CO[C@H]4O[C@H](CO[C@H]5O[C@H](CO)[C@@H](O)[C@H](O)[C@@H]5O[C@H]5O[C@H](CO)[C@@H](O)[C@H](O)[C@@H]5O)[C@@H](O)[C@H](O[C@H]5O[C@H](CO)[C@@H](O)[C@H](O)[C@@H]5O[C@H]5O[C@H](CO)[C@@H](O)[C@H](O)[C@@H]5O)[C@@H]4O)[C@@H](O)[C@H](O[C@H]4O[C@H](CO)[C@@H](O)[C@H](O)[C@@H]4O[C@H]4O[C@H](CO)[C@@H](O)[C@H](O)[C@@H]4O)[C@@H]3O)[C@H](O)[C@H]2NC(C)=O)[C@H](O)[C@H]1NC(C)=O)C([*])=O
- an N(4)-[alpha-D-Man-(1->2)-alpha-D-Man-(1->2)-alpha-D-Man-(1->3)-[alpha-D-Man-(1->2)-alpha-D-Man-(1->3)-[alpha-D-Man-(1->2)-alpha-D-Man-(1->6)]-alpha-D-Man-(1->6)]-beta-D-Man-(1->4)-beta-D-GlcNAc-(1->4)-beta-D-GlcNAc]-L-Asn residue (MNXM742294; chebi:139493), C74H122N4O57*2, charge 0, SMILES [*]N[C@@H](CC(=O)N[C@@H]1O[C@H](CO)[C@@H](O[C@@H]2O[C@H](CO)[C@@H](O[C@@H]3O[C@H](CO[C@H]4O[C@H](CO[C@H]5O[C@H](CO)[C@@H](O)[C@H](O)[C@@H]5O[C@H]5O[C@H](CO)[C@@H](O)[C@H](O)[C@@H]5O)[C@@H](O)[C@H](O[C@H]5O[C@H](CO)[C@@H](O)[C@H](O)[C@@H]5O[C@H]5O[C@H](CO)[C@@H](O)[C@H](O)[C@@H]5O)[C@@H]4O)[C@@H](O)[C@H](O[C@H]4O[C@H](CO)[C@@H](O)[C@H](O)[C@@H]4O[C@H]4O[C@H](CO)[C@@H](O)[C@H](O)[C@@H]4O[C@H]4O[C@H](CO)[C@@H](O)[C@H](O)[C@@H]4O)[C@@H]3O)[C@H](O)[C@H]2NC(C)=O)[C@H](O)[C@H]1NC(C)=O)C([*])=O
- H2O (WATER; mnx:WATER), H2O, charge 0, SMILES [H]O[H]

The same reaction in each source database:
- MetaCyc RXN-18922: Man9GlcNAc2-[protein]  (isomer 9A1,2,3B1,2,3) + H2O => Man8(GlcNAc)2-[protein] (isomer 8A1,2,3B1,2) + beta-D-mannopyranose
- ModelSEED rxn47475: H2O + Man9GlcNAc2-proteins = beta-D-Mannose + Man8-GlcNAc2-protein-A123B12
